Acetylcholinesterase Inhibition Leading to Neurodegeneration
Adverse outcome pathway 281, AOP-Wiki. Short name: AChE Inhibition Leading to Neurodegeneration

Abstract:
The enzyme acetylcholinesterase (AChE) hydrolyzes acetylcholine (ACh) in order to eliminate it from the body. When AChE is inhibited ACh levels increase. An excess of ACh at cholinergic synapses overstimulates both muscarinic- and nicotinic- receptors (1,2). These receptors are found in most organs in the body, thus the effects of AChE inhibition can result in multiple adverse outcomes affecting a wide variety of functions (1). This AOP focuses upon an acute outcome of neurodegeneration due to AChE inhibition specifically through calcium dysregulation as that has been identified as central to the development of the most severe phenotype caused by acute organophosphate poisoning (3).
1. United States., Environmental Protection Agency., Office of Pesticide Programs. (2000). The Use of Data on Cholinesterase Inhibition for Risk Assessments of Organophosphorous and Carbamate Pesticides. https://www.epa.gov/sites/production/files/2015-07/documents/cholin.pdf accessed Nov. 2018.
2. Quick, M. W., & Lester, R. A. J. (2002). Journal of Neurobiology, 53(4), 457-478. doi:10.1002/neu.10109.
3. Faria et al. (2015). Scientific Reports, 5. doi:10.1038/srep15591.

Events in order:
1. Molecular initiating event: Acetylcholinesterase (AchE) Inhibition [cellular level]
2. Key event: Acetylcholine accumulation in synapses [cellular level]
3. Key event: Increased Muscarinic Acetylcholine Receptors [molecular level]
4. Key event: Occurrence, Focal Seizure [tissue level]
5. Key event: Overactivation, NMDARs [cellular level]
6. Key event: Increase, Cell injury/death [cellular level]
7. Key event: Status epilepticus [individual level]
8. Key event: Increased, glutamate [molecular level]
9. Key event: Increased, Intracellular Calcium overload [cellular level]
10. Adverse outcome: N/A, Neurodegeneration [tissue level]

Causal links:
- Acetylcholinesterase (AchE) Inhibition -> Acetylcholine accumulation in synapses (adjacent, evidence high, quantitative understanding moderate)
- Acetylcholine accumulation in synapses -> Increased Muscarinic Acetylcholine Receptors (adjacent, evidence moderate, quantitative understanding high)
- Increased Muscarinic Acetylcholine Receptors -> Occurrence, Focal Seizure (adjacent, evidence moderate, quantitative understanding low)
- Occurrence, Focal Seizure -> Increased, glutamate (adjacent, evidence moderate, quantitative understanding low)
- Overactivation, NMDARs -> Status epilepticus (adjacent, evidence moderate, quantitative understanding low)
- Overactivation, NMDARs -> Increased, Intracellular Calcium overload (adjacent, evidence high, quantitative understanding moderate)
- Increase, Cell injury/death -> N/A, Neurodegeneration (adjacent, evidence high, quantitative understanding low)
- Status epilepticus -> Increased, glutamate (adjacent, evidence moderate, quantitative understanding low)
- Status epilepticus -> Increased, Intracellular Calcium overload (adjacent, evidence high, quantitative understanding low)
- Increased, glutamate -> Overactivation, NMDARs (adjacent, evidence moderate, quantitative understanding high)
- Increased, Intracellular Calcium overload -> Increase, Cell injury/death (adjacent, evidence high, quantitative understanding low)

Background:
Epidemiological studies concerning OP pesticides estimated approximately 3 million cases of acute severe poisoning, as well as 300,000 deaths annually. Most of those deaths occur in developing countries of the Asia-Pacific region (Bertolote et al., 2006). These OP compounds can also be used as chemical warfare nerve agents. The improper use of OP chemicals has tragic consequences such as neurodegeneration, brain damage, and death underscoring the need for safety measures that protect both human health and the environment.
Bertolote, J. M., Fleischmann, A., Eddleston, M. & Gunnell, D. 2006. Deaths from pesticide poisoning: A global response. British Journal of Psychiatry, 189, 201-203. DOI: 10.1192/bjp.bp.105.020834.

Development strategy:
Construction of AOP 281 started from the bottom up, and involved searching the literature and consultation with experts in neuroscience. Extensive literature searches were conducted in Scopus and Pubmed using keywords such as, “acetylcholinesterase inhibition”, “muscarinic acetylcholine receptor”, “calcium dysregulation”, “organophosphate”, “glutamate”, and “cell death” with an initial focus on zebrafish data. Over 300 papers were reviewed and categorized by whether they contained data to support one or more parts of the AOP. An Excel spreadsheet was used to record reviewed papers and which part(s) of the AOP they supported.
AOP 281 was developed primarily by the authors and experts in this publication, except when existing KEs or KERs are used in the AOP. These existing KEs and KERs have additional authors who are not explicitly cited herein. Three KEs of the 10 in AOP 281 (including the MIE and AO as key events), and eight KERs of eleven were developed specifically for this AOP. The remaining KEs and KERs were modified accordingly to include additional data specific for AOP 281.

Evidence for chemical initiation (Acetylcholinesterase (AchE) Inhibition):
- Organophosphate and carbamate insecticides are prototypical AChE inhibitors. The OP and carbamate pesticides were synthesized specifically to act as inhibitors of AChE, with OPs developed from early nerve agents (e.g., sarin) and carbamate pesticides based on the natural plant alkaloid physostigmine (Ecobichon 2001).
- A positive and significant correlation between the log of the Eserine IC50 (in vitro) for AChE inhibition and the log Km value for the AChE in the fish and crustacea species has been reported, explaining 92% of the variation in enzyme inhibition (Monserrat and Bianchini, 2001). Similar success was found in relating the rate constants for inhibition of AChE in housefly and the pseudo first-order hydrolysis rate constant for active forms of OPs (Fukuto 1990).
- The open literature includes many studies on vertebrate and invertebrate species that demonstrate a clear dependence of AChE activity on the dose or concentration of the substance with increased concentrations leading to an increase in the inhibition of AChE (e.g., fish ( Karen et al., 2001), birds (Hudson et al., 1984 (see dimethoate and disulfoton), Grue and Shipley 1984; and Al-Zubaidy et al., 2011); cladocera (Barata et al., 2004); nematodes (Rajini et al., 2008); rodents (Roberts et al., 1988; and mollusk (Bianco et al., 2011)).
- The open literature includes many studies on vertebrate and invertebrate species that demonstrate a clear relationship between increasing AChE inhibition as duration of exposure increases (e.g., amphibians ( Venturino et al., 2001); fish (Rao 2008; Ferrari et al., 2004); insects (Rose and Sparks 1984); birds (Ludke 1985; Grue and Shipley 1984); annelids (Reddy and Rao 2008); cladocera (Barata et al., 2004)).
- Rao et al. 2008 exposed the estuarine fish Oreochromis mossambicus to a 24 h LC50 concentration of chlorpyrifos and reported that it took 6 hr to reach >40% AChE inhibition and 24 hr to reach 90% AChE inhibition. It took >100 days to recover to normal AChE levels when fish were placed in clean water.
- A time course study of earthworms (Eisenis foetida) exposed to the 48 hr LC50 of profenofos found a significant relationship (between increases in percent inhibition of AChE and increase in time of exposure from 8-48 hrs (Chakra Reddy and Rao 2008).

Regulatory relevance (N/A, Neurodegeneration):
Currently the four available OECD Test Guidelines (TGs) for neurotoxicity testing are entirely based on in vivo neurotoxicity studies: (1)Delayed Neurotoxicity of Organophosphorus Substances Following Acute Exposure (TG 418); (2) Delayed Neurotoxicity of Organophosphorus Substances: 28-day Repeated Dose Study (TG 419); (3) Neurotoxicity Study in Rodents (TG 424) involves daily oral dosing of rats for acute, subchronic, or chronic assessments (28 days, 90 days, or one year or longer); (4) Developmental Neurotoxicity (DNT) Study (TG 426) evaluates in utero and early postnatal effects by daily dosing of at least 60 pregnant rats from implantation through lactation. One of the endpoints required by all four of these OECD TGs is evaluation of neurodegeneration that, so far, is performed through in vivo neuropathological and histological studies. Therefore, neurodegeneration described in this AOP as a key event, has a regulatory relevance and could be performed using in vitro assays that allow a reliable evaluation of neurodegeneration using a large range of existing assays, specific for apoptosis, necrosis and autophagy ( see also KE Cell injury/Cell death).

Domain of applicability:
Sex: The AOP is not sex-specific
Life stages: the AOP is relevant to all life stages. Immature or developing populations may be more sensitive due to their increased susceptibility to seizures and developing cholinergic systems.
Taxonomic: given that both cholinergic and glutamatergic systems are highly conserved among vertebrates, this AOP is likely to be applicable to all vertebrates.

Essentiality of the key events:
All KEs in AOP 281 rank high for essentiality. The provided studies demonstrate direct evidence and include experiments involving inhibition of AChE through the application of various inhibitors, gene-knockout experiments, receptor antagonist studies, and anticonvulsant treatments which are shown to result in the reduction of neurodegeneration.
- AChE Inhibition (MIE) evidence is high. This is supported by several studies that measured increases in ACh after inhibition of AChE by a variety of inhibitors (Del Pino et al., 2017, Karanth et al., 2007, Kim et al., 2003, Kosasa et al., 1999, Ray et al., 2009). Additionally, researchers have demonstrated that pretreatment with a combination of reversible AChE inhibitors, nicotinic and mAChR receptor antagonists prior to exposure to soman resulted in a significantly higher survival rate and overall reduced brain ACh levels compared to controls (Harris et al., 1980).
- ACh accumulation in synapses (KE 1) evidence is high. Blocking the effects of ACh with atropine, an mAChR antagonist, was demonstrated to significantly reduce the pathological effects and neurodegeneration associated with soman intoxication (McDonough et al., 1989).
- Activation of mAChRs (KE 2) evidence is high. M1-mAChR deficient mice through gene-knockout studies were shown to be resistant to seizures induced by pilocarpine, an mAChR agonist (Hamilton et al., 1997).
- Occurrence of Focal Seizure (KE 3) evidence is high. Treatment with diazepam, a GABAA receptor agonist and known anticonvulsant, both prevented seizures and resulted in significantly reduced brain pathology (McDonough et al., 1989).
- Increased Glutamate (KE 4) evidence is high. Application of 500 µM of glutamate showed in reduction in neuron survival, however if NMDA antagonist MK-801 was used in conjunction with glutamate, neuron survival returned to control levels (Michaels and Rothman, 1990). Other in vivo experiments using MK-801 or ketamine demonstrated a reduction in seizure activity and reduced neurodegeneration (Borris et al., 2000, Braitman and Sparenborg, 1989, Sparenborg et al., 1992).
- Overactivation of NMDARs (KE 5) evidence is high. Multiple experiments using ketamine and MK-801, both NMDA receptor antagonists, have been demonstrated to terminate or reduce both seizure activity and neurodegeneration (Borris et al., 2000, Braitman and Sparenborg, 1989, Sparenborg et al., 1992).
- Increased Intracellular Calcium Overload (KE 6) evidence is high. Calcium chelation in zebrafish models of organophosphate exposure significantly reduced neurodegeneration (Faria et al., 2015). Additionally, Deshpande et al. (2008) demonstrated that cell death could be significantly reduced given a low extracellular calcium solution in an in vitro model of SE in rat hippocampal neurons.
- Status Epilepticus (KE 7) evidence follows that of KE 3 and is considered high. Anticonvulsant treatment using diazepam was demonstrated to significantly reduce neurodegeneration (McDonough et al., 1989).
- Cell Injury/Death (KE 8) evidence is considered high. Cell death in the context of the brain is considered a form of neurodegeneration (Przedborski et al., 2003). Therefore, prevention of cell death directly results in the prevention of the adverse outcome.

Weight of evidence:
Biological plausibility: Biological plausibility refers to the structural or functional relationship between the key events based on our fundamental understanding of "normal biology". The evidence for biological plausibility throughout this AOP from inhibition of AChE to neurodegeneration is high. It is well understood that inhibition of AChE is followed by an accumulation of ACh, which subsequently leads to activation of muscarinic acetylcholine receptors and focal seizures. The seizures then lead to increased glutamate, which binds to and overactivates NMDARs. Following that step, we find the highest biological uncertainty in the pathway, with moderate biological plausibility (from overactivation of NMDARs leading to status epilepticus to increased glutamate). The rest of the pathway is considered of high biological plausibility all the way to neurodegeneration.
Concordance of dose-response relationships: Dose response concordance considers the degree to which upstream events are shown to occur at test concentrations equal to or lower than those that cause significant effects on downstream key events, the underlying assumption being that all KEs can be measured with equal precision. There is a significant amount of quantitative data providing dose and temporal concordance for multiple species between AChE inhibitors and the resulting percent AChE inhibition and ACh concentration (Kosasa et al., 1999). Dose-response relationships have been well stablished by showing that AChE inhibition resulted in the progressive accumulation of extracellular ACh. Furthermore, the relationship between increased intracellular calcium and cell death through dose and temporal concordance has also been demonstrated. Additionally, Faria et al. (2015) demonstrated a dose-response relationship between increasing doses of the organophosphate chlorpyrifos-oxon and the prevalence of a severe phenotype marked by measurably increased necrosis.
Temporal concordance: Temporal concordance refers to the degree to which the data support the hypothesized sequence of the key events; i.e., the effect on KE1 is observed before the effect on KE2, which is observed before the effect on KE3 and so on. Temporal concordance has been shown between seizure activity and increasing levels of glutamate (KE4 and KE7). Furthermore, temporal concordance has also been established between status epilepticus and increased intracellular calcium in rats. The relationship between increased intracellular calcium and cell death through dose and temporal concordance has also been demonstrated.
Consistency: We are not aware of cases where the whole chain of key events described was observed without also observing a significant impact on neurodegeneration. Nevertheless, the final adverse outcome is not specific to this AOP. Many of the key events included in this AOP overlap with AOPs linking other molecular initiating events to other adverse outcomes.
Uncertainties, inconsistencies, and data gaps: The current main uncertainties within this AOP are related to seizures and the location of AChE inhibition. Even though it is well known that there are two phases of seizure activity driven by cholinergic and glutamatergic mechanisms, the transition between these phases is not well understood. Additionally, the levels of increasing glutamate post-AChE inhibition appear to be dependent on the location of inhibition as well as stressor specific.

Known modulating factors:
Modulating Factor (MF) | Influence or Outcome | KER(s) involved
butylcholinesterase enzyme | Competes with acetylcholinesterase (ACh) for substrate | 1

Quantitative considerations:
At present, the quantitative understanding of this AOP varies by level of biological organization. While the initial KEs leading to activation of muscarinic acetylcholine receptors have a high level of quantitative understanding, following KEs leading all the way to the Adverse Outcome (Cell Injury / Death Leading to Neurodegeneration) have a much lower quantitative understanding. The exception would be KE5 (Increased Glutamate leading to Overactivation of NMDARs), that has multiple kinetic models available to evaluate quantitative relationships. Overall, better quantitative relationships need to be developed to be able to quantitively and effectively predict the adverse outcome.

References:
Borris, D. J., Bertram, E. H. & Kapur, J. 2000. Ketamine controls prolonged status epilepticus. Epilepsy Res, 42, 117-22. DOI: 10.1016/s0920-1211(00)00175-3.
Braitman, D. J. & Sparenborg, S. 1989. MK-801 protects against seizures induced by the cholinesterase inhibitor soman. Brain Research Bulletin, 23, 145-148. DOI: 10.1016/0361-9230(89)90173-1.
Del Pino, J., Moyano, P., Díaz, G. G., Anadon, M. J., Diaz, M. J., García, J. M., Lobo, M., Pelayo, A., Sola, E. & Frejo, M. T. 2017. Primary hippocampal neuronal cell death induction after acute and repeated paraquat exposures mediated by AChE variants alteration and cholinergic and glutamatergic transmission disruption. Toxicology, 390, 88-99. DOI: 10.1016/j.tox.2017.09.008.
Deshpande, L. S., Lou, J. K., Mian, A., Blair, R. E., Sombati, S., Attkisson, E. & DeLorenzo, R. J. 2008. Time course and mechanism of hippocampal neuronal death in an in vitro model of status epilepticus: role of NMDA receptor activation and NMDA dependent calcium entry. Eur J Pharmacol, 583, 73-83. DOI: 10.1016/j.ejphar.2008.01.025.
Faria, M., Garcia-Reyero, N., Padrós, F., Babin, P. J., Sebastián, D., Cachot, J., Prats, E., Arick Ii, M., Rial, E., Knoll-Gellida, A., Mathieu, G., Le Bihanic, F., Escalon, B. L., Zorzano, A., Soares, A. M. & Raldúa, D. 2015. Zebrafish Models for Human Acute Organophosphorus Poisoning. Sci Rep, 5, 15591. DOI: 10.1038/srep15591.
Hamilton, S. E., Loose, M. D., Qi, M., Levey, A. I., Hille, B., McKnight, G. S., Idzerda, R. L. & Nathanson, N. M. 1997. Disruption of the m1 receptor gene ablates muscarinic receptor-dependent M current regulation and seizure activity in mice. Proceedings of the National Academy of Sciences, 94, 13311-13316. DOI: 10.1073/pnas.94.24.13311.
Harris, L. W., Stitcher, D. L. & Heyl, W. C. 1980. The effects of pretreatments with carbamates, atropine and mecamylamine on survival and on soman-induced alterations in rat and rabbit brain acetylcholine. Life Sci, 26, 1885-91. DOI: 10.1016/0024-3205(80)90617-7.
Karanth, S., Liu, J., Ray, A. & Pope, C. 2007. Comparative in vivo effects of parathion on striatal acetylcholine accumulation in adult and aged rats. Toxicology, 239, 167-179. DOI: https://doi.org/10.1016/j.tox.2007.07.004.
Kim, Y. K., Koo, B. S., Gong, D. J., Lee, Y. C., Ko, J. H. & Kim, C. H. 2003. Comparative effect of Prunus persica L. BATSCH-water extract and tacrine (9-amino-1,2,3,4-tetrahydroacridine hydrochloride) on concentration of extracellular acetylcholine in the rat hippocampus. J Ethnopharmacol, 87, 149-54. DOI: 10.1016/s0378-8741(03)00106-5.
Kosasa, T., Kuriya, Y., Matsui, K. & Yamanishi, Y. 1999. Effect of donepezil hydrochloride (E2020) on basal concentration of extracellular acetylcholine in the hippocampus of rats. European Journal of Pharmacology, 380, 101-107. DOI: 10.1016/S0014-2999(99)00545-2.
McDonough, J. H., Jr., Jaax, N. K., Crowley, R. A., Mays, M. Z. & Modrow, H. E. 1989. Atropine and/or diazepam therapy protects against soman-induced neural and cardiac pathology. Fundam Appl Toxicol, 13, 256-76. DOI: 10.1016/0272-0590(89)90262-5.
Michaels, R. L. & Rothman, S. M. 1990. Glutamate neurotoxicity in vitro: antagonist pharmacology and intracellular calcium concentrations. J Neurosci, 10, 283-92. DOI: 10.1523/jneurosci.10-01-00283.1990.
Przedborski, S., Vila, M. & Jackson-Lewis, V. 2003. Neurodegeneration: what is it and where are we? J Clin Invest, 111, 3-10. DOI: 10.1172/jci17522.
Ray, A., Liu, J., Karanth, S., Gao, Y., Brimijoin, S. & Pope, C. 2009. Cholinesterase inhibition and acetylcholine accumulation following intracerebral administration of paraoxon in rats. Toxicology and Applied Pharmacology, 236, 341-347. DOI: 10.1016/j.taap.2009.02.022.
Sparenborg, S., Brennecke, L. H., Jaax, N. K. & Braitman, D. J. 1992. Dizocilpine (MK-801) arrests status epilepticus and prevents brain damage induced by soman. Neuropharmacology, 31, 357-68. DOI: 10.1016/0028-3908(92)90068-z.